Pathway figure: Analysis of the major constituents in SHED-CM and the plausible mechanisms of SHED-CM-mediated neuroprotective effects
Paper: Improvement of Impaired Motor Functions by Human Dental Exfoliated Deciduous Teeth Stem Cell-Derived Factors in a Rat Model of Parkinson’s Disease. Yong-Ren Chen, et al. Int J Mol Sci. 2020 Jun;21(11):3807. PMC7312764, F6
Automatic matches of the figure's words to Homo sapiens gene names (unchecked): CALM1, IGFBP6, TIMP2, TGFB1, IGFBP2, BMP5, ROBO3, KLC2, PTEN, OPRM1, HOMER1, MAPK11, CACNA1D
Automatic matches of the figure's words to Mus musculus gene names (unchecked): Calm1, Tgfb1, Bmp5, Robo3, Klc2, Pten, Oprm1, Homer1, Mapk11, Cacna1d

Caption: Analysis of the major constituents in SHED-CM and the plausible mechanisms of SHED-CM-mediated neuroprotective effects. (A) ELISA array showing the percentage of each constituent in the SHED-CM. (B) RNA-sequencing (RNA-seq) analysis and Ingenuity Pathway Analysis (IPA) indicate the possible mechanisms for the neuroprotective effects mediated by SHED-CM. (C) A simplified network depicting the possible neuroprotective mechanisms mediated by the major constituents in SHED-CM. Abbreviations: IGFBP-6, insulin-like growth factor binding protein 6; TIMP-2, tissue inhibitor of metalloproteinase 2; TIMP-1, tissue inhibitor of metalloproteinase 1; TGF-β1, transforming growth factor-beta 1, IGFBP-2, insulin-like growth factor binding protein 2; IGFBP-4, insulin-like growth factor binding protein 4; BMP-5, bone morphogenetic protein 5.
